A compound

Properties:
- Formula: C26H42N7O19P3S
- Exact mass: 881.1469
- Mol weight: 881.64

Reactions:
- 2-Oxoadipate + CoA + NAD+ <=> this compound + CO2 + NADH + H+ (R01933, EC 1.2.1.-)
- ATP + Glutarate + CoA <=> ADP + Orthophosphate + this compound (R02402, EC 6.2.1.6)
- this compound + FAD <=> FADH2 + Crotonoyl-CoA + CO2 (R02487, EC 1.3.8.6)
- this compound + Electron-transferring flavoprotein <=> Crotonoyl-CoA + Reduced electron-transferring flavoprotein + CO2 (R02488, EC 1.3.8.6)
- this compound + Enzyme N6-(dihydrolipoyl)lysine <=> CoA + [Dihydrolipoyllysine-residue succinyltransferase] S-glutaryldihydrolipoyllysine (R02571, EC 2.3.1.61)
- this compound + Acceptor <=> Glutaconyl-1-CoA + Reduced acceptor (R05579, EC 1.3.99.32)
- 3-Oxopimeloyl-CoA + CoA <=> this compound + Acetyl-CoA (R05586, EC 2.3.1.16)
- this compound + Electron-transferring flavoprotein <=> Glutaconyl-1-CoA + Reduced electron-transferring flavoprotein (R10074, EC 1.3.8.6)
- Glutarate + Succinyl-CoA <=> this compound + Succinate (R13035, EC 2.8.3.-)

Pathways:
- Fatty acid degradation (map00071)
- Lysine degradation (map00310)
- Benzoate degradation (map00362)
- Tryptophan metabolism (map00380)
- Lipoic acid metabolism (map00785)
- Metabolic pathways (map01100)
- Biosynthesis of secondary metabolites (map01110)
- Microbial metabolism in diverse environments (map01120)
- 2-Oxocarboxylic acid metabolism (map01210)

Modules:
- Lysine degradation, lysine => saccharopine => acetoacetyl-CoA (M00032)
- Lysine degradation, bacteria, L-lysine => glutarate => succinate/acetyl-CoA (M00957)

Networks:
- Lipoic acid metabolism (nt06032)
- Lysine degradation (nt06036)

Classification:
- Lipids > FA  Fatty acyls > FA07 Fatty esters > FA0705 Fatty acyl CoAs

Name of this compound: Glutaryl-CoA
KEGG compound C00527

Cross-references:
- CAS: 3131-84-8
- PubChem: 3810
- LIPIDMAPS: LMFA07050324
- PDB-CCD: GRA[PDBj]
- NIKKAJI: J1.748.735C
